Prkaa1, protein kinase, AMP-activated, alpha 1 catalytic subunit (Mus musculus)
============================================================

Lipid-related gene in the LIPID MAPS Proteome Database (LMP001649). Gene ID 105787. UniProt Q3TUQ7.

Synonyms: AI194361; AI450832; AL024255; AMPKalpha1; C130083N04Rik
Map Location: 15 A1 15
Similarity: Contains protein kinase domain.
GO function: AMP-activated protein kinase activity (IEA); ATP binding (IEA)
GO process: activation of MAPK activity (IEA); cellular response to ethanol (IEA); cellular response to hydrogen peroxide (IEA); cellular response to hypoxia (IEA); cellular response to organonitrogen compound (IEA); cold acclimation (IEA); fatty acid homeostasis (IEA); fatty acid oxidation (IMP); glucose metabolic process (IMP); negative regulation of glucose import in response to insulin stimulus (IEA); positive regulation of cell proliferation (IEA); positive regulation of gene expression (IEA); positive regulation of glycolytic process (IEA); protein heterooligomerization (IEA); regulation of energy homeostasis (IEA); regulation of vesicle-mediated transport (IEA); response to activity (IEA); response to caffeine (IEA)
GO component: AMP-activated protein kinase complex (IEA); apical plasma membrane (IEA); cytoplasm (IDA)
Domains: 5'-AMP-activated protein kinase catalytic subunit alpha-1; KA1 domain/Ssp2 C-terminal domain; Protein kinase domain; Protein kinase, ATP binding site; Protein kinase-like domain; Serine/threonine-protein kinase, active site; Serine/threonine/dual specificity protein kinase, catalytic domain